EC 4.1.1.17: ornithine decarboxylase (BRENDA) (part 9 of 10)
Reaction: L-ornithine = putrescine + CO2

Protein in Tetrahymena thermophila: studied in [Eichler 1989]
Substrates and products in Tetrahymena thermophila: L-Orn -> Putrescine + CO2 [Eichler 1989]
Cofactors in Tetrahymena thermophila: pyridoxal 5'-phosphate (Km: 0.00023 mM) [Eichler 1989]
Activators (+) in Tetrahymena thermophila: DNA (stimulates) [Eichler 1989]; heparin (stimulates) [Eichler 1989]; RNA (stimulates) [Eichler 1989]
Inhibitors (-) in Tetrahymena thermophila: alpha-DL-difluoromethylornithine [Eichler 1989]; putrescine (slight) [Eichler 1989]
KM in Tetrahymena thermophila: 0.11 mM for L-Orn [Eichler 1989]; 0.17 mM for L-Orn [Eichler 1989]
Molecular weight in Tetrahymena thermophila: 68000 Da (gel filtration) [Eichler 1989]
pH optimum in Tetrahymena thermophila: 6-7 [Eichler 1989]
Thermal stability in Tetrahymena thermophila: 37 °C (1 h, 14% loss of activity) [Eichler 1989]
Storage in Tetrahymena thermophila: stable at 0°C [Eichler 1989]

Protein in Erythroxylum coca: ODC (G4XUJ8) [Docimo 2012]
Substrates and products in Erythroxylum coca: L-ornithine -> putrescine + CO2 [Docimo 2012]; no substrates: lysine, arginine [Docimo 2012]
Inhibitors (-) in Erythroxylum coca: 2-(difluoromethyl)ornithine (complete inhibition) [Docimo 2012]
KM in Erythroxylum coca: 0.395 mM for L-ornithine (pH 8.0, 22°C) [Docimo 2012]
kcat in Erythroxylum coca: 0.18 s-1 for L-ornithine (pH 8.0, 22°C) [Docimo 2012]
kcat/KM in Erythroxylum coca: 0.465 mM-1 s-1 for L-ornithine (pH 8.0, 22°C) [Docimo 2012]
Function in Erythroxylum coca: physiological function (enzyme can complement ornithine decarboxylase mutant in Saccharomyces cerevisiae) [Docimo 2012]
Source tissue in Erythroxylum coca: bud (transcript levels are highest in buds and rolled leaves and lower in other organs) [Docimo 2012]; leaf (transcript levels are highest in buds and rolled leaves and lower in other organs) [Docimo 2012]
Subunits in Erythroxylum coca: x * 44522, calculated [Docimo 2012]
Molecular weight in Erythroxylum coca: 44522 Da (x * 44522, calculated) [Docimo 2012]
pH optimum in Erythroxylum coca: 8 [Docimo 2012]
Cloning in Erythroxylum coca: expression in Escherichia coli [Docimo 2012]

Protein in Tetrahymena pyriformis: studied in [Sklaviadis 1985]
Substrates and products in Tetrahymena pyriformis: L-Lys -> 1,5-diaminopentane + CO2 [Sklaviadis 1985]; L-Orn -> Putrescine + CO2 [Sklaviadis 1985]
Inhibitors (-) in Tetrahymena pyriformis: alpha-DL-difluoromethylornithine (the nuclear enzyme is slightly more sensitive than the cytosolic) [Sklaviadis 1985]
KM in Tetrahymena pyriformis: 0.0047 mM for L-Orn [Sklaviadis 1985]; 0.5 mM for L-Lys [Sklaviadis 1985]
Specific activity in Tetrahymena pyriformis: 0.23 µmol/min/mg [Sklaviadis 1985]
Localisation in Tetrahymena pyriformis: cytosol [Sklaviadis 1985]; nucleus [Sklaviadis 1985]
Source tissue in Tetrahymena pyriformis: cell culture (maximal activity in the middle and late log phases of growth) [Sklaviadis 1985]
Subunits in Tetrahymena pyriformis: monomer (1 * 64000, SDS-PAGE) [Sklaviadis 1985]
Molecular weight in Tetrahymena pyriformis: 64000 Da (gel filtration) [Sklaviadis 1985]
Storage in Tetrahymena pyriformis: -20°C, unstable in absence of pyridoxal 5'-phosphate [Sklaviadis 1985]

Protein in Crithidia fasciculata: studied in [Persson 2007]; P90517 [Nasizadeh 2008]
Natural substrates and products in Crithidia fasciculata: L-ornithine -> putrescine + CO2 (ODC is a key enzyme in the polyamine biosynthetic pathway) [Persson 2007]; ODC is rapidly degraded in mammalian cells as well as in a rabbit reticulocyte lysate system, ODC contains degradation signals that are also functionally active in mammalian cells involving the 26 S proteasome, degradation involves the PEST sequence in the N-terminal extension, overview [Persson 2007]; Crithidia fasciculata ODC, in contrast to other phylogentically related enzymes, is rapidly degraded also in mammalian systems, and it contains several sequence elements essential for the rapid turnover of the protein, these regions are mainly located in the central part of the enzyme, overview [Nasizadeh 2008]
Substrates and products in Crithidia fasciculata: L-ornithine -> putrescine + CO2 [Persson 2007]
Variants in Crithidia fasciculata: construction of chimeric mutant enzymes consisting of sequence from the Crithidia fasciculata and the Leishmania donovani enzymes, e.g. exchanging the C-terminal PEST region, which show altered protein stability compared to the wild-type enzymes, overview [Nasizadeh 2008]
pH optimum in Crithidia fasciculata: 7.5 (assay at) [Nasizadeh 2008]
Stability in Crithidia fasciculata: ODC is rapidly degraded in mammalian cells as well as in a rabbit reticulocyte lysate system, ODC contains degradation signals that are also functionally active in mammalian cells involving the 26 S proteasome [Persson 2007]; Crithidia fasciculata ODC, in contrast to other phylogentically related enzymes, is rapidly degraded also in mammalian systems, and it contains several sequence elements essential for the rapid turnover of the protein, these regions are mainly located in the central part of the enzyme, overview, half-life of the wild-type enzyme is 3.2 h [Nasizadeh 2008]
Cloning in Crithidia fasciculata: gene odc, expression as stable enzyme in Trypanosoma cruzi makes the parasite overcome the exogenous putrescine requirement for growth [Persson 2007]; expression of wild-type and chimeric mutant enzymes in COS cells [Nasizadeh 2008]
Names used in Crithidia fasciculata: ODC [Persson 2007, Nasizadeh 2008]

Protein in Oryctolagus cuniculus: studied in [Kawano 2006]
Natural substrates and products in Oryctolagus cuniculus: L-ornithine -> putrescine + CO2 (altered nitric oxide synthase, arginase and ornithine decarboxylase activities, and polyamine synthesis in response to ischemia of the detrusor in the bladder, ischemia increases ODC activity, overview) [Kawano 2006]
Substrates and products in Oryctolagus cuniculus: L-ornithine -> putrescine + CO2 [Kawano 2006]
Cofactors in Oryctolagus cuniculus: pyridoxal 5'-phosphate [Kawano 2006]
Activators (+) in Oryctolagus cuniculus: ischemia increases ODC activity, overview [Kawano 2006]
Specific activity in Oryctolagus cuniculus: altered nitric oxide synthase, arginase and ornithine decarboxylase activities, and polyamine synthesis in response to ischemia of the rabbit detrusor, polyamine levels in ischemic detrusor tissue, overview [Kawano 2006]; 0.0000011 µmol/min/mg (healthy bladder, mucosa) [Kawano 2006]; 0.0000039 µmol/min/mg (healthy bladder, muscularis) [Kawano 2006]; 0.0000132 µmol/min/mg (ischemic bladder, mucosa) [Kawano 2006]; 0.0000311 µmol/min/mg (ischemic bladder, muscularis) [Kawano 2006]
Source tissue in Oryctolagus cuniculus: bladder (muscularis and mucosa, healthy and ischemic, ischemia increases ODC activity) [Kawano 2006]; detrusor (of healthy and ischemic bladder) [Kawano 2006]
Names used in Oryctolagus cuniculus: ODC [Kawano 2006]

Protein in Lactobacillus gasseri: A0A1V3Y1D0 [Romano 2012]
Substrates and products in Lactobacillus gasseri: L-2,4-diaminobutanoate -> 1,3-diaminopropane + CO2 [Romano 2012]; L-lysine -> 1,5-diaminopentane + CO2 (very low activity) [Romano 2012]; L-ornithine -> putrescine + CO2 [Romano 2012]; no substrate: L-arginine [Romano 2012]
KM in Lactobacillus gasseri: 1-2.1 mM for L-2,4-diaminobutanoate (30°C, pH 7.5) [Romano 2012]; 7.2 mM for L-ornithine (30°C, pH 7.5) [Romano 2012]
kcat in Lactobacillus gasseri: 0.14 s-1 for L-ornithine (30°C, pH 7.5) [Romano 2012]; 0.35 s-1 for L-2,4-diaminobutanoate (30°C, pH 7.5) [Romano 2012]
kcat/KM in Lactobacillus gasseri: 0.02 mM-1 s-1 for L-ornithine (30°C, pH 7.5) [Romano 2012]; 0.03 mM-1 s-1 for L-2,4-diaminobutanoate (30°C, pH 7.5) [Romano 2012]
Function in Lactobacillus gasseri: physiological function (ornithine decarboxylase system of Lacobacillus gasseri is composed of a decarboxylase active on ornithine and L-2,4-diaminobutyric acid and a transporter that mediates unidirectional transport of ornithine into the cytoplasm) [Romano 2012]
Names used in Lactobacillus gasseri: ODC [Romano 2012]

Protein in Phytomonas sp.: studied in [Persson 2007, Marcora 2010]
Natural substrates and products in Phytomonas sp.: L-ornithine -> putrescine + CO2 (ODC is a key enzyme in the polyamine biosynthetic pathway) [Persson 2007]
Substrates and products in Phytomonas sp.: L-ornithine -> putrescine + CO2 [Persson 2007, Marcora 2010]
Cofactors in Phytomonas sp.: pyridoxal 5'-phosphate (required for maximum activity) [Marcora 2010]
Inhibitors (-) in Phytomonas sp.: alpha-difluoromethylornithine (specific inhibitor) [Marcora 2010]
IC50 in Phytomonas sp.: 0.2 mM for alpha-difluoromethylornithine (at 37°C) [Marcora 2010]
KM in Phytomonas sp.: 0.4 mM for L-ornithine (apparent value, at 37°C) [Marcora 2010]
pH optimum in Phytomonas sp.: 6.4 [Marcora 2010]
Temperature optimum in Phytomonas sp.: 45 °C [Marcora 2010]
Stability in Phytomonas sp.: Phytomonas ODC can be markedly stabilized by 0.05 mM MG-132 [Marcora 2010]
Organic solvents in Phytomonas sp.: DMSO (about 40% specific activity after 0.5 h of DMSO treatment) [Marcora 2010]
Names used in Phytomonas sp.: ODC [Persson 2007, Marcora 2010]

Protein in Ulmus pumila: studied in [Kmiec 2018]
Natural substrates and products in Ulmus pumila: L-ornithine -> putrescine + CO2 [Kmiec 2018]
Cofactors in Ulmus pumila: pyridoxal 5'-phosphate [Kmiec 2018]
Specific activity in Ulmus pumila: measurement of putrescine levels in healthy and damaged leaves, and in galls built by Tetraneura ulmi first instar larvae, overview. In galling leaves, the level of biogenic amines is higher than in the control ones [Kmiec 2018]
Function in Ulmus pumila: metabolism (changes in the contents of plant biogenic amines (putrescine, cadaverine, spermidine, tryptamine, spermine and histamine) and key enzymes of their biosynthesis, i.e. lysine decarboxylase (LDC), tyrosine decarboxylase, and ornithine decarboxylase (ODC) in galls and other parts of Siberian elm (Ulmus pumila) leaves during the galling process caused by the aphid Tetraneura ulmi first instar larvae, overview) [Kmiec 2018]
Expression in Ulmus pumila: up-regulated (during the galling process caused by the aphid Tetraneura ulmiL in Siberian elm leaves, enzyme ODC activity is markedly induced, especially in gall tissues at the initial stage of the galling process) [Kmiec 2018]
Source tissue in Ulmus pumila: leaf [Kmiec 2018]; ODC activity in healthy leaves is highest at the fully developed stage, while in aphid-damaged leaves, the enzyme activity is highest at the initial phase, especially in the helathy parts of the damaged leaves, and in the initial and fully developed stage in the damaged parts. In galls, the enzyme activity drops after the initial stage. Activity profile overview [Kmiec 2018]; plant gall (caused by the aphid Tetraneura ulmi L. in Siberian elm leaves) [Kmiec 2018]
pH optimum in Ulmus pumila: 8.2 (assay at) [Kmiec 2018]
Temperature optimum in Ulmus pumila: 30 °C (assay at) [Kmiec 2018]
Names used in Ulmus pumila: ODC [Kmiec 2018]

Protein in Riccia fluitans: studied in [Burritt 2008]
Natural substrates and products in Riccia fluitans: L-ornithine -> putrescine + CO2 [Burritt 2008]
Cofactors in Riccia fluitans: pyridoxal 5'-phosphate [Burritt 2008]
Inhibitors (-) in Riccia fluitans: DL-alpha-difluoromethylarginine (reduces ODC activity by 24%) [Burritt 2008]; DL-alpha-difluoromethylornithine (1.5 mM DL-alpha-difluoromethylornithine is an effective inhibitor of ODC. In the absence of phenanthrene, treatment reduces ODC activity by 52%.) [Burritt 2008]; treatment of plants exposed to phenanthrene with DL-alpha-difluoromethylarginine does not result in any major changes to the trends in ODC activity observed in plants exposed to phenanthrene; treatment with methylglyoxal-bis(guanylhydrazone) does not significantly influence ODC activity [Burritt 2008]
Source tissue in Riccia fluitans: thallus [Burritt 2008]
pH optimum in Riccia fluitans: 8.5 (assay at) [Burritt 2008]
Temperature optimum in Riccia fluitans: 30 °C (assay at) [Burritt 2008]
Names used in Riccia fluitans: ODC [Burritt 2008]; ornithine decarboxylase [Burritt 2008]

Protein in Ovis aries: W5Q1G7 [Lenis 2018]
Natural substrates and products in Ovis aries: L-ornithine -> putrescine + CO2 [Lenis 2018]
Cofactors in Ovis aries: pyridoxal 5'-phosphate [Lenis 2018]
Function in Ovis aries: malfunction (double knockdown of ODC1 and ADC, EC 4.1.1.19, (MAO-ODC1:ADC) results in two phenotypes of conceptuses (a or b): 33% of conceptuses appear to be morphologically and functionally normal (phenotype a) and 67% of the conceptuses present an abnormal morphology and functionality (phenotype b). Furthermore, MAO-ODC1:ADC (a) conceptuses have greater tissue concentrations of agmatine, putrescine, and spermidine than MAO control conceptuses, while AO-ODC1:ADC (b) conceptuses only have greater tissue concentrations of agmatine. Uterine flushes from ewes with MAO-ODC1:ADC (a) have greater amounts of arginine, aspartate, tyrosine, citrulline, lysine, phenylalanine, isoleucine, leucine, and glutamine, while uterine flushes of ewes with MAO-ODC1:ADC (b) conceptuses have lower amount of putrescine, spermidine, spermine, alanine, aspartate, glutamine, tyrosine, phenylalanine, isoleucine, leucine, and lysine. In vivo knockdown of translation of ODC1 and ADC mRNAs individually and in combination affects the abundance of polyamines in the uterine lumen) [Lenis 2018]; physiological function (functional roles of ornithine decarboxylase and arginine decarboxylase (EC 4.1.1.19) during the peri-implantation period of pregnancy in sheep. Polyamines stimulate DNA transcription and mRNA translation for protein synthesis in trophectoderm cells, as well as proliferation and migration of cells. Therefore, they are essential for development and survival of conceptuses (embryo/fetus and placenta). The ovine conceptus produces polyamines via classical and non-classical pathways. In the classical pathway, arginine (Arg) is transformed into ornithine, which is then decarboxylated by ornithine decarboxylase (ODC1) to produce putrescine which is the substrate for the production of spermidine and spermine. In the non-classical pathway, Arg is converted to agmatine (Agm) by arginine decarboxylase (ADC), and Agm is converted to putrescine by agmatinase (AGMAT)) [Lenis 2018]
Source tissue in Ovis aries: embryo [Lenis 2018]; fetus [Lenis 2018]; placenta [Lenis 2018]; trophectoderm [Lenis 2018]
Variants in Ovis aries: in vivo knockdown of translation of ODC1 and ADC (EC 4.1.1.19) mRNAs individually and in combination. Double knockdown of ODC1 and ADC (MAO-ODC1:ADC) results in two phenotypes (a or b) of conceptuses: 33% of conceptuses appear to be morphologically and functionally normal (phenotype a) and 67% of the conceptuses present an abnormal morphology and functionality (phenotype b). Furthermore, MAO-ODC1:ADC (a) conceptuses have greater tissue concentrations of agmatine, putrescine, and spermidine than MAO control conceptuses, while AO-ODC1:ADC (b) conceptuses only have greater tissue concentrations of agmatine. Uterine flushes from ewes with MAO-ODC1:ADC (a) have greater amounts of arginine, aspartate, tyrosine, citrulline, lysine, phenylalanine, isoleucine, leucine, and glutamine, while uterine flushes of ewes with MAO-ODC1:ADC (b) conceptuses have lower amount of putrescine, spermidine, spermine, alanine, aspartate, glutamine, tyrosine, phenylalanine, isoleucine, leucine, and lysine. Phenotypes, overview [Lenis 2018]
Names used in Ovis aries: ODC1 [Lenis 2018]

Protein in Nicotiana tabacum: cv. Wisconsin 38 [Gemperlova 2006]
Natural substrates and products in Nicotiana tabacum: L-ornithine -> putrescine + CO2 (the enzyme is involved in putrescine biosynthesis, diurnal changes in enzyme activity and polyamine contents in leaves, overview) [Gemperlova 2006]
Substrates and products in Nicotiana tabacum: L-ornithine -> putrescine + CO2 [Gemperlova 2006]
Cofactors in Nicotiana tabacum: pyridoxal 5'-phosphate [Gemperlova 2006]
Activators (+) in Nicotiana tabacum: light dramatically stimulates the activity of ornithine decarboxylase [Gemperlova 2006]
Specific activity in Nicotiana tabacum: quantitative determination of polyamine contents in leaves, diurnal changes in polyamine content, arginine and ornithine decarboxylase, and diamine oxidase in tobacco leaves, overview [Gemperlova 2006]
Localisation in Nicotiana tabacum: cytosol (one peak, just after light induction, occurrs in the cytosolic fraction with 35% of the total ornithine decarboxylase activity) [Gemperlova 2006]; particle-bound (mainly, one peak, just after light induction, occurrs in the cytosolic fraction with 35% of the total ornithine decarboxylase activity) [Gemperlova 2006]
Source tissue in Nicotiana tabacum: leaf (diurnal changes in enzyme activity and polyamine contents, overview) [Gemperlova 2006]
Names used in Nicotiana tabacum: ODC [Gemperlova 2006]

Protein in Solanum tuberosum: studied in [Kim 2008]
Substrates and products in Solanum tuberosum: ornithine -> putrescine + CO2 [Kim 2008]
Activators (+) in Solanum tuberosum: increased enzyme activity after wounding of the potatoe [Kim 2008]
Source tissue in Solanum tuberosum: flower [Kim 2008]; leaf [Kim 2008]; root [Kim 2008]; stem [Kim 2008]; stolon [Kim 2008]; tuber [Kim 2008]
Names used in Solanum tuberosum: ornithine decarboxylase [Kim 2008]

Protein in Lacticaseibacillus casei: LSEI_1654 (Q038E5) [Romano 2012]
Substrates and products in Lacticaseibacillus casei: L-2,4-diaminobutanoate -> 1,3-diaminopropane + CO2 [Romano 2012]; L-lysine -> 1,5-diaminopentane + CO2 (very low activity) [Romano 2012]; L-ornithine -> putrescine + CO2 (very low activity) [Romano 2012]; no substrate: L-arginine [Romano 2012]
KM in Lacticaseibacillus casei: 3.9 mM for L-2,4-diaminobutanoate (30°C, pH 7.5) [Romano 2012]
kcat in Lacticaseibacillus casei: 0.5 s-1 for L-2,4-diaminobutanoate (30°C, pH 7.5) [Romano 2012]
kcat/KM in Lacticaseibacillus casei: 0.01 mM-1 s-1 for L-2,4-diaminobutanoate (30°C, pH 7.5) [Romano 2012]
Function in Lacticaseibacillus casei: physiological function (ornithine decarboxylase system of Lacobacillus casei is composed of a decarboxylase active on ornithine and L-2,4-diaminobutyric acid and a transporter that mediates unidirectional transport of ornithine into the cytoplasm) [Romano 2012]
Names used in Lacticaseibacillus casei: ODC [Romano 2012]

Protein in Araucaria angustifolia: studied in [De Oliveira 2015]
Natural substrates and products in Araucaria angustifolia: L-ornithine -> putrescine + CO2 [De Oliveira 2015]
Cofactors in Araucaria angustifolia: pyridoxal 5'-phosphate [De Oliveira 2015]
Function in Araucaria angustifolia: metabolism (the enzyme ornithine decarboxylase (ODC) is involved in putrescine and polyamine biosynthesis) [De Oliveira 2015]; physiological function (in Araucaria angustifolia, polyamines can efficiently modulate early-somatic embryo formation) [De Oliveira 2015]
Source tissue in Araucaria angustifolia: cell culture (embryogenic cultures) [De Oliveira 2015]; embryo (somatic) [De Oliveira 2015]; free and conjugated putrescine profiles in cell lines of Araucaria angustifolia with different embryogenic potential do not correlate with levels of ADC and ODC activity [De Oliveira 2015]; seed (developing) [De Oliveira 2015]
Names used in Araucaria angustifolia: ODC [De Oliveira 2015]

Protein in Pelophylax nigromaculatus: studied in [Baby 1991]
Substrates and products in Pelophylax nigromaculatus: L-Orn -> Putrescine + CO2 [Baby 1991]
KM in Pelophylax nigromaculatus: 0.44 mM for L-Orn [Baby 1991]
Specific activity in Pelophylax nigromaculatus: 3.75 µmol/min/mg [Baby 1991]
Source tissue in Pelophylax nigromaculatus: liver [Baby 1991]
Subunits in Pelophylax nigromaculatus: monomer (1 * 50000, SDS-PAGE, the enzyme exists as monomer at high salt concentrations and in polymeric form at low salt concentrations) [Baby 1991]
Molecular weight in Pelophylax nigromaculatus: 50000 Da (1 * 50000, SDS-PAGE, the enzyme exists as monomer at high salt concentrations and in polymeric form at low salt concentrations) [Baby 1991]; 55000 Da (gel filtration in presence of 0.1 M NaCl) [Baby 1991]; 190000 Da (gel filtration in absence of NaCl) [Baby 1991]

Protein in Angomonas deanei: an endosymbiont-containing trypanosomatid [Frossard 2006]
Natural substrates and products in Angomonas deanei: L-ornithine -> putrescine + CO2 (ODC activity is higher in endosymbiont-bearing trypanosomatids than in aposymbiotic cells, but isolated endosymbionts do not display this enzyme activity, expressed levels of ODC are similar in both strains, suggesting that ODC is positively modulated in endosymbiont-bearing cells, overview) [Frossard 2006]
Substrates and products in Angomonas deanei: L-ornithine -> putrescine + CO2 [Frossard 2006]
Cofactors in Angomonas deanei: pyridoxal 5'-phosphate [Frossard 2006]
Activators (+) in Angomonas deanei: ODC activity is higher in endosymbiont-bearing trypanosomatids than in aposymbiotic cells, but isolated endosymbionts do not display this enzyme activity, expressed levels of ODC are similar in both strains, suggesting that ODC is positively modulated in endosymbiont-bearing cells, overview [Frossard 2006]
Source tissue in Angomonas deanei: ODC activity is higher in endosymbiont-bearing trypanosomatids than in aposymbiotic cells, but isolated endosymbionts do not display this enzyme activity [Frossard 2006]
pH optimum in Angomonas deanei: 7.2 (assay at) [Frossard 2006]
Temperature optimum in Angomonas deanei: 37 °C (assay at) [Frossard 2006]
Names used in Angomonas deanei: ODC [Frossard 2006]

Protein in Leishmania guyanensis: A0A1E1IR91 (i.e. Vianna guyanensis) [Fonseca 2017]
Natural substrates and products in Leishmania guyanensis: L-ornithine -> putrescine + CO2 [Fonseca 2017]
Cofactors in Leishmania guyanensis: pyridoxal 5'-phosphate [Fonseca 2017]
Inhibitors (-) in Leishmania guyanensis: alpha-difluoromethylornithine (DFMO, specific inhibitor) [Fonseca 2017]
Function in Leishmania guyanensis: physiological function (Ornithine decarboxylase (ODC) and gamma-glutamylcysteine synthetase (GSH1) produce molecules that are direct precursors of trypanothione. Trypanosomatids present a unique mechanism for detoxification of peroxides that is dependent on trypanothione (bis-glutathionylspermidine)) [Fonseca 2017]
Variants in Leishmania guyanensis: Leishmania guyanensis odc overexpressor cell lines are generated to investigate the contribution of the gene to the trivalent antimony (SbIII)-resistance phenotype. The ODC-overexpressors parasites present an increase of 2fold in SbIII-resistance index, when compared with the wild-type line. Pharmacological inhibition of ODC with the specific inhibitor alpha-difluoromethylornithine (DFMO) increases the antileishmanial effect of SbIII in all cell lines. Nevertheless the ODC-overexpressor is still more resistant to SbIII than the parental cell line [Fonseca 2017]
Cloning in Leishmania guyanensis: gene odc, overexpression in Leishmania guayensis [Fonseca 2017]
Names used in Leishmania guyanensis: BN36_1212510 (locus name) [Fonseca 2017]; ODC [Fonseca 2017]

Protein in Leishmania sp.: a trypanosomatid parasite causing cutaneous leishmaniasis, constitutive enzyme [Persson 2007]
Natural substrates and products in Leishmania sp.: L-ornithine -> putrescine + CO2 (ODC is a key enzyme in the polyamine biosynthetic pathway) [Persson 2007]; ODC degradation is not triggered by ubiquitination, the polyamines induce the degradation of ODC by affecting the synthesis of antizyme [Persson 2007]
Substrates and products in Leishmania sp.: L-ornithine -> putrescine + CO2 [Persson 2007]
Inhibitors (-) in Leishmania sp.: alpha-difluoromethylornithine (an enzyme-activated irreversible inhibitor, effective sue to the slow turnover of the trypanosomatid enzyme) [Persson 2007]
Stability in Leishmania sp.: the enzyme is stable compared to mammalia or Crithida fasciculata and Phytomonas sp. enzymes, which are rapidly degraded, overview [Persson 2007]
Application in Leishmania sp.: drug development (the enzyme of the parasite is a potential target for the development of new drugs for treatment of diseases such as African sleeping sickness or cutaneous leishmaniasis) [Persson 2007]
Names used in Leishmania sp.: ODC [Persson 2007]

Protein in Trypanosoma cruzi: a trypanosomatid causing Chagas disease, constitutive enzyme [Persson 2007]
Natural substrates and products in Trypanosoma cruzi: L-ornithine -> putrescine + CO2 (ODC is a key enzyme in the polyamine biosynthetic pathway) [Persson 2007]; ODC degradation is not triggered by ubiquitination, the polyamines induce the degradation of ODC by affecting the synthesis of antizyme [Persson 2007]
Substrates and products in Trypanosoma cruzi: L-ornithine -> putrescine + CO2 [Persson 2007]
Inhibitors (-) in Trypanosoma cruzi: alpha-difluoromethylornithine (an enzyme-activated irreversible inhibitor, effective sue to the slow turnover of the trypanosomatid enzyme) [Persson 2007]
Stability in Trypanosoma cruzi: the enzyme is stable compared to mammalia or Crithida fasciculata and Phytomonas sp. enzymes, which are rapidly degraded, overview [Persson 2007]
Application in Trypanosoma cruzi: drug development (the enzyme of the parasite is a potential target for the development of new drugs for treatment of diseases such as African sleeping sickness or Chagas disease) [Persson 2007]
Names used in Trypanosoma cruzi: ODC [Persson 2007]

Protein in Serratia liquefaciens: speF (A4Q8H0) (isolated from a spoiled Spanish dry-cured ham, gene speF) [De Las Rivas 2007]
Natural substrates and products in Serratia liquefaciens: L-ornithine -> putrescine + CO2 (the enzyme is involved in the polyamine pathway) [De Las Rivas 2007]
Substrates and products in Serratia liquefaciens: L-ornithine -> putrescine + CO2 [De Las Rivas 2007]
Cofactors in Serratia liquefaciens: pyridoxal 5'-phosphate [De Las Rivas 2007]
pH optimum in Serratia liquefaciens: 6.5 (assay at) [De Las Rivas 2007]
Temperature optimum in Serratia liquefaciens: 37 °C (assay at) [De Las Rivas 2007]
Cloning in Serratia liquefaciens: gene speF, construction of a phage library, DNA and amino acid sequence determination and analysis, genetic organization and speF locus, overview, functional complementation of an Escherichia coli ODC-defective mutant strain strain HT414, elaboration of a hypothetical pathway for the acquisition of putrescine biosynthetic genes in some Enterobacteriaceae strains, overview [De Las Rivas 2007]
Names used in Serratia liquefaciens: ODC [De Las Rivas 2007]

Protein in Haemonchus contortus: studied in [Schaeffer 1990]; ODC (O76203) [Klein 1997]
Natural substrates and products in Haemonchus contortus: L-Orn -> ? (primary regulatory enzyme in polyamine biosynthesis) [Klein 1997]
Substrates and products in Haemonchus contortus: L-Orn -> Putrescine + CO2 [Schaeffer 1990, Klein 1997]
Inhibitors (-) in Haemonchus contortus: stilbamine isethionate, up to 0.1 mM, shows no inhibition [Klein 1997]
Cloning in Haemonchus contortus: expression in Escherichia coli and Saccharomyces cerevisiae [Klein 1997]

References:
[Sklaviadis 1985] Sklaviadis, T.K.; Georgatsos, J.G.; Kyriakidis, D.A. Purification and properties of ornithine decarboxylase from Tetrahymena pyriformis (1985), Biochim. Biophys. Acta, 831, 288-296.
[Schaeffer 1990] Schaeffer, J.M.; Donatelli, M.R. Characterization of a high affinity membrane-associated ornithine decarboxylase from the free-living nematode Caenorhabditis elegans (1990), Biochem. J., 270, 599-604.
[Klein 1997] Klein, R.D.; Favreau, M.A.; Alexander-Bowman, S.J.; Nulf, S.C.; Vanover, L.; Winterrowd, C.A.; Yarlett, N.; Martinez, M.; Keithly, J.S.; Zantello, M.R.; Thomas, E.M.; Geary, T.G. Haemonchus contortus: cloning and functional expression of a cDNA encoding ornithine decarboxylase and development of a screen for inhibitors (1997), Exp. Parasitol., 87, 171-184.
[Baby 1991] Baby, T.G.; Hayashi, S. Hepatic ornithine decarboxylase from the frog, Rana negromaculata: dietary induction, purification and some properties (1991), Comp. Biochem. Physiol. B, 99, 151-156.
[Eichler 1989] Eichler, W. Properties of purified L-ornithine decarboxylase (EC 4.1.1.17) from Tetrahymena thermophila (1989), J. Protozool., 36, 577-582.
[Frossard 2006] Frossard, M.L.; Seabra, S.H.; DaMatta, R.A.; de Souza, W.; de Mello, F.G.; Machado Motta, M.C. An endosymbiont positively modulates ornithine decarboxylase in host trypanosomatids (2006), Biochem. Biophys. Res. Commun., 343, 443-449.
[Persson 2007] Persson, L. Ornithine decarboxylase and S-adenosylmethionine decarboxylase in trypanosomatids (2007), Biochem. Soc. Trans., 35, 314-317.
[Gemperlova 2006] Gemperlova, L.; Novakova, M.; Vankova, R.; Eder, J.; Cvikrova, M. Diurnal changes in polyamine content, arginine and ornithine decarboxylase, and diamine oxidase in tobacco leaves (2006), J. Exp. Bot., 57, 1413-1421.
[De Las Rivas 2007] De Las Rivas, B.; Carrascosa, A.V.; Munoz, R. Gene cloning, expression, and functional characterization of an ornithine decarboxylase protein from Serratia liquefaciens IFI65 (2007), J. Microbiol. Biotechnol., 17, 408-413.
[Kawano 2006] Kawano, K.; Masuda, H.; Yano, M.; Kihara, K.; Sugimoto, A.; Azuma, H. Altered nitric oxide synthase, arginase and ornithine decarboxylase activities, and polyamine synthesis in response to ischemia of the rabbit detrusor (2006), J. Urol., 176, 387-393.
[Burritt 2008] Burritt, D.J. The polycyclic aromatic hydrocarbon phenanthrene causes oxidative stress and alters polyamine metabolism in the aquatic liverwort Riccia fluitans L (2008), Plant Cell Environ., 31, 1416-1431.
[Nasizadeh 2008] Nasizadeh, S.; Thiman, L.; Persson, L. Sequence elements essential for the rapid turnover of Crithidia fasciculata ornithine decarboxylase (2008), Amino Acids, 34, 421-428.
[Kim 2008] Kim, J.H.; Kim, H.S.; Lee, Y.H.; Kim, Y.S.; Oh, H.W.; Joung, H.; Chae, S.K.; Suh, K.H.; Jeon, J.H. Polyamine biosynthesis regulated by StARD expression plays an important role in potato wound periderm formation (2008), Plant Cell Physiol., 49, 1627-1632.
[Marcora 2010] Marcora, M.S.; Cejas, S.; Gonzalez, N.S.; Carrillo, C.; Algranati, I.D. Polyamine biosynthesis in Phytomonas: Biochemical characterization of a very unstable ornithine decarboxylase (2010), Int. J. Parasitol., 40, 1389-1394.
[Romano 2012] Romano, A.; Trip, H.; Lonvaud-Funel, A.; Lolkema, J.S.; Lucas, P.M. Evidence of two functionally distinct ornithine decarboxylation systems in lactic acid bacteria (2012), Appl. Environ. Microbiol., 78, 1953-1961.
[Docimo 2012] Docimo, T.; Reichelt, M.; Schneider, B.; Kai, M.; Kunert, G.; Gershenzon, J.; DAuria, J.C. The first step in the biosynthesis of cocaine in Erythroxylum coca: the characterization of arginine and ornithine decarboxylases (2012), Plant Mol. Biol., 78, 599-615.
[De Oliveira 2015] De Oliveira, L.; Macedo, A.; Dos Santos, A.; Floh, E. Polyamine levels, arginine and ornithine decarboxylase activity in embryogenic cultures of Araucaria angustifolia (Bert.) O. Kuntze (2015), Acta Hortic., 1083, 419-425 .
[Kmiec 2018] Kmiec, K.; Sempruch, C.; Chrzanowski, G.; Czerniewicz, P. The effect of Tetraneura ulmi L. galling process on the activity of amino acid decarboxylases and the content of biogenic amines in Siberian elm tissues (2018), Bull. Entomol. Res., 108, 69-76 .
[Fonseca 2017] Fonseca, M.S.; Comini, M.A.; Resende, B.V.; Santi, A.M.; Zoboli, A.P.; Moreira, D.S.; Murta, S.M. Ornithine decarboxylase or gamma-glutamylcysteine synthetase overexpression protects Leishmania (Vianna) guyanensis against antimony (2017), Exp. Parasitol., 175, 36-43 .
[Lenis 2018] Lenis, Y.Y.; Johnson, G.A.; Wang, X.; Tang, W.W.; Dunlap, K.A.; Satterfield, M.C.; Wu, G.; Hansen, T.R.; Bazer, F.W. Functional roles of ornithine decarboxylase and arginine decarboxylase during the peri-implantation period of pregnancy in sheep (2018), J. Anim. Sci. Biotechnol., 9, 10 .